Pentose phosphate pathway in Rhodopseudomonas palustris (strain BisB18)

Class: Carbohydrate degradation

Sub-pathway: D-ribose 5-phosphate from D-ribulose 5-phosphate (non-oxidative stage)
Step 1 of 1: Ribose-5-phosphate isomerase A, gene rpiA (RPC_2076), UniProt Q216Q6, EC 5.3.1.6
  aldehydo-D-ribose 5-phosphate = D-ribulose 5-phosphate [RHEA:14657]
  Evidence for the pathway: by sequence model
